Curated chemical-gene interactions, Comparative Toxicogenomics Database
Organism: Homo sapiens

The compound results in increased phosphorylation of protein:
- NR3C1 (PMID 18483179)

The compound results in increased expression of mRNA:
- PPARGC1A (PMID 23056435)

Interactions in context:
- the compound binds to and results in increased activity of AR protein mutant form (PMID 11956172)
- CYP11B1 protein affects the metabolism of the compound (PMID 16054388)
- CYP11B1 protein results in increased chemical synthesis of the compound (PMID 19900470)
- CYP11B2 protein affects the metabolism of the compound (PMID 15985365)
- CYP11B2 protein results in increased hydroxylation of the compound (PMID 21384875)
- [CYP11B2 protein results in increased hydroxylation of the compound] which results in increased chemical synthesis of Corticosterone (PMID 21384875)
- [CYP21A2 protein results in increased hydroxylation of Progesterone] which results in increased chemical synthesis of the compound (PMID 17194026)
- [Ketoconazole results in increased activity of CYP21A2 protein] which results in increased chemical synthesis of the compound (PMID 17194026)
- the compound binds to and results in increased activity of NR3C1 protein (PMID 11956172)
- POMC protein results in increased abundance of the compound (PMID 3015796)

Effects on cell and tissue processes:
- [Fluconazole affects C21-steroid hormone metabolic process] which results in decreased abundance of the compound, in Adrenal Cortex, Cell Line, Tumor (PMID 23038793)
- [Fluconazole affects C21-steroid hormone metabolic process] which results in increased abundance of the compound, in Adrenal Cortex, Cell Line (PMID 23038793)
- [Ketoconazole affects C21-steroid hormone metabolic process] which results in decreased abundance of the compound, in Adrenal Cortex, Cell Line, Tumor (PMID 23038793)
- [Ketoconazole affects C21-steroid hormone metabolic process] which results in increased abundance of the compound, in Adrenal Cortex, Cell Line (PMID 23038793)
- [Clotrimazole results in increased negative regulation of steroid hormone biosynthetic process] which results in decreased abundance of the compound, in Adrenal Cortex, Cell Line, Tumor (PMID 31330226)
- [Duloxetine Hydrochloride results in increased negative regulation of steroid hormone biosynthetic process] which results in increased abundance of the compound, in Adrenal Cortex, Cell Line, Tumor (PMID 29100959)
- [Tramadol results in increased negative regulation of steroid hormone biosynthetic process] which results in decreased abundance of the compound, in Adrenal Cortex, Cell Line, Tumor (PMID 29100959)
- [Venlafaxine Hydrochloride results in increased negative regulation of steroid hormone biosynthetic process] which results in decreased abundance of the compound, in Adrenal Cortex, Cell Line, Tumor (PMID 29100959)
- [Fluconazole affects regulation of steroid hormone biosynthetic process] which results in decreased abundance of the compound, in Adrenal Cortex, Cell Line, Tumor (PMID 31330226)
- [Ketoconazole affects regulation of steroid hormone biosynthetic process] which affects the abundance of the compound, in Adrenal Cortex, Cell Line, Tumor (PMID 31330226)
- [Miconazole affects regulation of steroid hormone biosynthetic process] which results in increased abundance of the compound, in Adrenal Cortex, Cell Line, Tumor (PMID 31330226)
- [Atorvastatin results in decreased steroid biosynthetic process] which results in decreased abundance of the compound, in Adrenal Cortex, Cell Line, Tumor (PMID 29574565)
- [Colforsin results in increased steroid biosynthetic process] which results in increased secretion of the compound, in Adrenal Cortex, Cell Line, Tumor (PMID 28235592)

Compound: Desoxycorticosterone (MeSH D003900)
